LIM domain kinase 1 (LIMK1, UniProt P53667)

Organism: Homo sapiens

Regulation:
Serine/threonine-protein kinase PAK 1 activates (+) LIM domain kinase 1
LIM domain kinase 1 activates (+) Cofilin-actin-CAP1 complex